Possible Homo sapiens genes, matched automatically to the figure's text: TEF, SERPINF2, CFH, AHSG, TH, TTR

Caption: IPA to identify the signaling pathway associated with the differentially expressed proteins across all the conditions studied. Differently expressed proteins obtained from the pair of analysis between (A) TNL vs TL, (B) PTB vs TL, (C) PTB vs PPROM, and (D) PPROM vs TL were submitted to IPA analysis. The networks representing the higher score were lipid metabolism, molecular transport, and small molecule biochemistry in each pair of analysis. Each network displays the genes as nodes and the relationships between the nodes as lines. The color intensity of each node indicates the degree of regulation (high = red; or low = pink) of the respective gene transcript.
Paper: Quantitative Proteomics by SWATH-MS of Maternal Plasma Exosomes Determine Pathways Associated With Term and Preterm Birth. Ramkumar Menon, et al. Endocrinology. 2019 Mar;160(3):639-650. PMC6388657, F6
Pathway figure: IPA to identify the signaling pathway associated with the differentially expressed proteins across all the conditions studied
